RHEA:88371: an (E)-alkylphenazolone = an (Z)-alkylphenazolone

Left side:
- an (E)-alkylphenazolone: CHEBI:747655; formula C10H6NO2R, charge 0
Right side:
- an (Z)-alkylphenazolone: CHEBI:747658; formula C10H6NO2R, charge 0
Status: approved, chemically balanced.
Cross-references: MetaCyc RXN-25786
Comment: This reaction can occur spontaneously
General form of 3 reaction(s):
- (E)-hexylphenazolone = (Z)-hexylphenazolone (RHEA:89019)
- (E)-heptylphenazolone = (Z)-heptylphenazolone (RHEA:89023)
- (E)-octylphenazolone = (Z)-octylphenazolone (RHEA:89027)

Literature: PMID:37328106, PMID:34099916
